# formestane
Type: chemical
Organism: Homo sapiens
Identifier: CHEBI:75172

Targets:
1. formestane (chemical) down-regulates the activity of CYP19A1 by chemical inhibition. PMID 7083195